MRPS11 (Homo sapiens): relations recorded in Comparative Toxicogenomics Database
This database curates links between chemicals and genes. Its gene-to-gene pairs are inferred by rule, often only because both genes are linked to the same chemical, so the cited papers may not show a direct effect.

MRPS11 has its expression controlled by INS [PMID 28628672].
MRPS11 has its state changed by ABCB1 [PMID 25728017, 28903495]; ALAD [PMID 16341691, 19515364, 20510440, 28903495, 30025905, 30081045]; ALDH2 [PMID 28212632, 28903495]; AQP7 [PMID 11972053, 32406909]; AQP9 [PMID 11972053, 19341753, 32406909]; AS3MT [PMID 28537708, 32406909]; BACH1 [PMID 28903495, 36096218]; CTSL [PMID 23968587, 32406909]; GCLM [PMID 25728017, 28903495]; GSTO1 [PMID 16930657, 32406909]; GSTT1 [PMID 25728017, 28903495]; HECTD4 [PMID 28212632, 28903495]; MT2A [PMID 22005883, 28903495]; MYL2 [PMID 28212632, 28903495]; PNP [PMID 12928150, 19248796, 32406909]; SLC11A2 [PMID 25483413, 28903495]; SLC4A7 [PMID 17687451, 28903495]; SLCO1B1 [PMID 16479312, 32406909]; STIM1 [PMID 24953315, 28903495]; TRPC1 [PMID 24953315, 28903495]; VDR [PMID 19515364, 20692022, 23433214, 28903495].
MRPS11 is affected by (-)-epigallocatechin 3-gallate [PMID 22079256]; 17beta-hydroxy-17-methylestra-4,9,11-trien-3-one [PMID 17010196]; 3-isobutyl-1-methyl-7H-xanthine [PMID 28628672]; Bisphenol B [PMID 34186270]; CGP 52608 [PMID 28238834]; aflatoxin B1 [PMID 27153756]; aristolochic acid A [PMID 33212167]; arsenite(3-) [PMID 32406909]; atrazine [PMID 22378314]; benzo[a]pyrene [PMID 21632981]; bisphenol A [PMID 28628672, 31601247]; bisphenol F [PMID 34186270]; cisplatin [PMID 27594783]; cobalt dichloride [PMID 19376846]; copper(II) sulfate [PMID 19549813]; dexamethasone [PMID 28628672]; fulvestrant [PMID 31601247]; indometacin [PMID 28628672]; ivermectin [PMID 32959892]; lead(0) [PMID 28903495]; paracetamol [PMID 21420995, 25704631, 31059760, 33387578]; potassium chromate [PMID 22079256]; ribonucleotide; sodium arsenite [PMID 29361514, 34032870]; valproic acid [PMID 23179753, 25979313].
MRPS11 is in a complex with G3BP1; RORA.